3A. Estrogen receptors
Class: nuclear hormone receptor

Members:
1. Estrogen receptor-α: ESR1 (estrogen receptor 1)
2. Estrogen receptor-β: ESR2 (estrogen receptor 2)